Automatic matches of the figure's words to Homo sapiens gene names (unchecked): POLB, POLH, POLK, OAP, POLG, POLI

Paper: PMC5365060
Pathway figure: Biosynthesis of high-carbon sugar nucleoside antibiotics
